Pathway figure: Tumor immunosuppressive mechanism of AIM2 in TIDCs
Paper: Immune Regulation by Cytosolic DNA Sensors in the Tumor Microenvironment. Keitaro Fukuda, et al. Cancers (Basel). 2023 Apr;15(7). PMC10093344, F3
Candidate Homo sapiens genes, from OCR of the figure and alias matching: CGAS, AIM2, TBK1, IRF3, IL18, GSDMD, CXCL10

Caption: Tumor immunosuppressive mechanism of AIM2 in TIDCs. Upon recognizing the tumor-derived DNA taken up into the TIDC cytoplasm, AIM2 induces the production of IL-1β and IL-18, which in turn promote the intratumoral infiltration of regulatory T-cells (Tregs). Additionally, AIM2 suppresses STING type I IFN signaling, a pathway that promotes intratumoral infiltration of CD8+ T-cells and suppresses that of Tregs.
